Published model iMP429_fixed: Methionine Metabolism
Organism: an organism that the file does not name
7 reactions and 5 genes.
The model file names no subsystems; reactions are grouped by the subsystem or pathway that their identifiers have in BiGG, VMH, KEGG or MetaCyc, so a group may be only a fragment of its pathway.

- L_Cystathionine + H2O -> 2-Oxobutanoate + L-Cysteine + Ammonium in the cytosol. cystathionine g lyase (EC 4.4.1.1), encoded by stu0847.
- L_Cystathionine + H2O -> L-Homocysteine + Ammonium + pyruvate in the cytosol. cystathionine b lyase (EC 4.4.1.8), encoded by stu0847.
- S-Adenosyl-L-methionine + L-Homocysteine -> S-Adenosyl-L-homocysteine + proton + L-Methionine in the cytosol. homocysteine S methyltransferase (EC 2.1.1, 2.1.1.10), encoded by stu0584.
- S-Adenosyl-L-homocysteine + H2O -> Adenine + S-Ribosyl-L-homocysteine in the cytosol. adenosylhomocysteine nucleosidase (EC 3.2.2.9), encoded by stu0566.
- ATP(4-) + H2O + L-Methionine -> S-Adenosyl-L-methionine + hydrogenphosphate + Diphosphate in the cytosol. methionine adenosyltransferase (EC 2.5.1.6), encoded by stu1172.
- 5-Methyltetrahydrofolate + L-Homocysteine -> proton + L-Methionine + 5,6,7,8-Tetrahydrofolate in the cytosol. methionine synthase (EC 2.1.1.13), no gene assigned.
- Acetyl-CoA + L-Homoserine <-> O-Acetyl-L-homoserine + Coenzyme A in the cytosol. homoserine O-trans-acetylase (EC 2.3.1.31), encoded by stu1222.

Genes: stu0566, stu0847, stu0584, stu1222, stu1172